C1QL1
Organism: Homo sapiens
Identifier: O75973
Protein name: C1q-related factor

Regulation collected from pathway and interaction resources:
E2F4 (Transcription factor E2F4) regulates transcription of C1QL1 [HTRIdb; PMID 17531812]
Binding partners, no direction known: CREB3 [KEGG]

Intercellular roles and location: cell surface ligand, extracellular, intracellular, ligand, secreted